# PLXNC1
Organism: Homo sapiens
Protein name: Plexin-C1

Receptors in cell-cell communication lists:
- SEMA7A (Semaphorin-7A): listed by Baccin 2019 (via LIANA), HPMR (via LIANA); most lists have ligand and receptor the other way round